Pathway figure: Proposed model for the role INPP5E plays at cilia
Paper: INPP5E regulates phosphoinositide-dependent cilia transition zone function. Jennifer M. Dyson, et al. J Cell Biol. 2017 Jan 2;216(1):247-263. PMC5223597, Figure 8
Candidate Homo sapiens genes, from OCR of the figure and alias matching: SAG, INPP5E, GPR161, SMO, TCTN1, MKS1, B9D1, TMEM231, B9D2

Caption: Proposed model for the role INPP5E plays at cilia. PI(4,5)P2 (pink hexagons) and PI(3,4,5)P3 signals (blue hexagons) localize to the cilia TZ. Protein scaffolds, including TMEM231, TCTN1, MKS1, and B9D1, localize to the TZ. In the absence of Hh pathway activation (−SAG), GPR161 levels at the cilia axoneme are increased in Inpp5e−/− pMEFs (; ). After Hh pathway activation (+SAG) of wild-type pMEFs, PI(4,5)P2 signals decrease and PI(3,4,5)P3 signals increase at the TZ, and SMO accumulates and is retained at cilia, which is associated with the exit of GPR161 from cilia (). After Hh pathway activation (+SAG) of Inpp5e−/− pMEFs, PI(4,5)P2 and PI(3,4,5)P3 signals are disproportionately increased at the TZ (compared with wild type), which is associated with the mislocalization of TZ components TMEM231, TCTN1, MKS1, B9D1, and SEPT2 (latter not depicted), leading to the reduced accumulation and retention of SMO at cilia and thereby increased cilia axoneme levels of GPR161. Dashed arrows and lines are proposed pathways. Inhibition of PI3K-generated PI(3,4,5)P3 signals restores the localization of TZ components to cilia in Inpp5e−/− pMEFs, suggesting a role for local PI3K signaling at cilia in maintaining TZ function.
